# COVA322

Ligands:
- tumour necrosis factor shed form [TNF] (antibody, binding; pKd 9.9; human; PMID 26390837)
- IL-17A [IL17A] (binding; pKd 10.4; human; PMID 26390837)